ANK2: innate immunity interactions
Curated in InnateDB. Organism: Homo sapiens.

- ANK2 physically interacts with CDH1 (physical interaction; CDH1 dna). gst pull down, PMID 17620337